Automatic matches of the figure's words to Homo sapiens gene names (unchecked): LPL, GLCE, SLC1A5, SLC38A1, TG

Caption: a | Organization of the neurovascular unit, which functions to supply glucose (Glc) to neurons. b | Astrocytes produce ATP mainly via aerobic glycolysis (glucose to pyruvate (Pyr)), yet also exploit oxidative phosphorylation in mitochondria (ovals) to generate ATP using the tricarboxylic acid (TCA) cycle. Astrocytes supply glucose to neurons and oligodendrocytes from capillaries and endogenous stores of glycogen, a reversible transformation. Astrocytes take up glutamate (Glu) released from synapses and convert it into glutamine (Gln), which is sent to neurons: this metabolically costly operation relieves neurons of an energetic burden. Some glutamate and glutamine contributes carbon to the TCA cycle via the intermediate α-ketoglutarate (α-KG). Astrocytic generation of ketones from acetyl coenzyme A (acetyl-CoA) and uptake of lactate (Lac) and medium-chain fatty acids is not shown for clarity. c | Oligodendrocytes insulate axons with myelin and deliver lactate to axons, which is transformed into pyruvate and then ATP by mitochondria. Axons promote their own energy supply by releasing glutamate to stimulate N-methyl-d-aspartate receptors (NMDARs) on oligodendrocytes; this promotes membrane insertion of GLUT1 and increased oligodendrocyte uptake of glucose delivered as lactate to axons. d | Microglia support neurons by clearing pathogens, waste and toxic proteins but do not provide them with energy. They generate ATP mainly from glucose but also from free fatty acids and glutamine. Fatty acid and fructose (prominent in ‘modern diets’) uptake by microglia is linked to neuroinflammation in neurodegenerative disorders of ageing. e | Neurons use transporters to acquire glucose and lactate from astrocytes or the vasculature. Food, adipose tissue and gut microbiota yield short-chain fatty acids (SCFAs) and triglycerides (TGs), which are transformed by the liver into the ketones d-β-hydroxybutyrate (BHB) and acetoacetate (AcAc), which are taken up by neurons. Glucose enters the TCA cycle via pyruvate and acetyl coenzyme A to yield ATP or the pentose phosphate pathway to provide (via glucose 6-phosphate (G6P)) the antioxidant glutathione (GSH) and nucleosides. Neurons also generate some ATP by aerobic glycolysis. Microtubule transport of mitochondria and other cargo is driven by ATP, partially generated by ‘onboard’ glycolytic enzymes. See the main text and for details. AMPAR, α-amino-3-hydroxy-5-methyl-4-isoxazolepropionic acid receptor; EAAT, excitatory amino acid transporter; FABP, fatty acid-binding protein; FFA, free fatty acid; GLUT, glucose transporter; HK, hexokinase; LDH, lactate dehydrogenase; LPL, lipoprotein lipase; MCT, monocarboxylate transporter; mGluR, metabotropic glutamate receptor; Rib5P, ribonucleoside 5-phosphate; SLC1A5, solute carrier family 1 member 5; SLC38A1, solute carrier family 38 member 1; SNAT, sodium-coupled neutral amino acid transporter.
Paper: Brain energy rescue: an emerging therapeutic concept for neurodegenerative disorders of ageing. Stephen C. Cunnane, et al. Nat Rev Drug Discov. ;19(9):609-633. PMC7948516, F1
Pathway figure: Brain energy rescue: an emerging therapeutic concept for neurodegenerative disorders of ageing
